Disease: Neurosis
KEGG disease H01671
Also called: Neurotic disorder
Category: Mental and behavioural disorder

Neurosis is a class of functional mental disorders involving distress but neither delusions nor hallucinations, whereby behavior is not outside socially acceptable norms. The state of research on neurosis has moved towards looking at biological and genetic substrates or mechanisms underlying neurosis. The recent literature shows acceptance of common mental disorders such as Generalized anxiety disorder (GAD), Panic disorder (PD), and Obsessive-compulsive disorder (OCD), across cultures replacing neurotic disorder. Usage of the diagnosis of neurosis has been decreased, and replaced by newer categories in the current popular classificatory systems. In the International Classification of Diseases (ICD-10), all disorders regarded as neurosis remained together but under the division of rubric 'neurotic, stress-related and somatoform disorders'. In the Diagnostic and Statistical Manual of Mental Disorders, Fourth Edition (DSM-IV), neurosis has been eliminated as a category.

Genes
* DRD4 (polymorphism) (dopamine receptor D4)

Pathways
* Neuroactive ligand-receptor interaction (hsa04080)
* Dopaminergic synapse (hsa04728)

Classification
* Human diseases > Other diseases > Mental and behavioural disorders

Comment
* See also H01662 Generalized anxiety disorder, H01664 Panic disorder, H01670 Social anxiety disorder, and H01453 Obsessive-Compulsive and Related Disorder (OCRD).

Cross-references
* ICD-10: F48
* MeSH: D009497

References
* Chaturvedi SK and Bhugra D. The concept of neurosis in a cross-cultural perspective. Curr Opin Psychiatry 20:47-51 (2007) doi:10.1097/YCO.0b013e328010ca65
* Tochigi M et al. Association between dopamine D4 receptor (DRD4) exon III polymorphism and Neuroticism in the Japanese population. Neurosci Lett 398:333-6 (2006) doi:10.1016/j.neulet.2006.01.020
